(2E,5Z)-dodecenoyl-CoA (cpd35420) in ModelSEED biochemistry

formula C33H50N7O17P3S, charge -4, mass 941.776; SMILES CCCCCC/C=C\C/C=C/C(=O)SCCNC(=O)CCNC(=O)[C@H](O)C(C)(C)COP(=O)([O-])OP(=O)([O-])OC[C@H]1O[C@@H](n2cnc3c(N)ncnc32)[C@H](O)[C@@H]1OP(=O)([O-])[O-]; InChIKey ZSJRXHRCABOSNC-SHJPOGNXSA-J

Synonyms: 12:2-delta2,delta5-CoA; 2-trans,5-cis-dodecenoyl-CoA

MetaCyc CPD-19150

Formed in:
- (S)-3-hydroxy-(5Z)-dodecenoyl-CoA <=> H2O + (2E,5Z)-dodecenoyl-CoA (rxn41507)
- ETF-Oxidized + (5Z)-dodec-5-enoyl-CoA <=> ETF-Reduced + (2E,5Z)-dodecenoyl-CoA (rxn47726)